Pathway figure: Human SNP Links Differential Outcomes in Inflammatory and Infectious Disease to a FOXO3-Regulated Pathway
Paper: Human SNP Links Differential Outcomes in Inflammatory and Infectious Disease to a FOXO3-Regulated Pathway. James C. Lee, et al. Cell. 2013 Sep 26;155(1):57-69. PMC3790457, GA1
